Esco1, establishment of sister chromatid cohesion N-acetyltransferase 1 (Macaca mulatta)
============================================================

Lipid-related gene in the LIPID MAPS Proteome Database (LMP013620). Gene ID 680014. UniProt B2GUX2.

Alternate names: N-acetyltransferase ESCO1; establishment of cohesion 1 homolog 1;
Map Location: 18p13
Reactome pathways: Cell Cycle; Cell Cycle, Mitotic; Establishment of Sister Chromatid Cohesion; S Phase
GO process: post-translational protein acetylation (IEA); regulation of DNA replication (IEA); sister chromatid cohesion (IEA)
GO component: chromatin (IEA)
Domains: N-acetyltransferase ESCO, acetyl-transferase domain; N-acetyltransferase ESCO, zinc-finger; N-acetyltransferase ESCO1